Pathway figure: Curcumin: Modulator of Key Molecular Signaling Pathways in Hormone-Independent Breast Cancer
Paper: Curcumin: Modulator of Key Molecular Signaling Pathways in Hormone-Independent Breast Cancer. Reyhaneh Farghadani, et al. Cancers (Basel). 2021 Jul;13(14):3427. PMC8307022, F3
Text mining of the figure suggests these Mus musculus genes: ras, Egfr, Om, Myc

Caption: The modulatory effect of curcumin on the MAPK pathway. Curcumin exerts its anticancer activity through the modulation of key components involved in the MAPK signaling pathway. Curcumin targets TGF, EGFR, ERK1/2, MKK4/7, JNK, and P38 molecules and downregulates the expression level of nuclear c-Myc, c-Fos, and c-Jun as the downstream targets of the MAPK pathway, which results in the inhibition of cellular proliferation and migration as well as apoptosis induction in hormone receptor negative breast cancer. Cur: curcumin, G-protein: guanine nucleotide-binding protein, TGF: transforming growth factor, GFs: growth factors, EGFR: epidermal growth factor receptor, Raf: rapidly accelerated fibrosarcoma, MAPK: mitogen-activated protein kinase, ERK: extracellular signal-regulated kinase, MEK: MAPK/ERK kinase, Mekk: Mek kinase, MKK: MAPK kinase, JNK: c-Jun N-terminal kinases.
